SGI-1027
Homo sapiens, Comparative Toxicogenomics Database, MeSH C581203

SGI-1027 results in decreased expression of protein:
- BCL2, DNMT1, DNMT3B, HES1, JAG1, NOTCH1 (PMID 34658283)

SGI-1027 results in increased cleavage of protein:
- CASP3 (PMID 34658283)

SGI-1027 results in decreased activity of protein:
- DNMT1 (PMID 25525263)

SGI-1027 results in decreased methylation of gene:
- PAX5 (PMID 34658283)

SGI-1027 results in increased expression of protein:
- PAX5 (PMID 34658283)

Interactions in context:
- Cyclophosphamide promotes the reaction [SGI-1027 results in decreased expression of BCL2 protein] (PMID 34658283)
- SGI-1027 promotes the reaction [Cyclophosphamide results in decreased expression of BCL2 protein] (PMID 34658283)
- Cyclophosphamide promotes the reaction [SGI-1027 results in increased cleavage of CASP3 protein] (PMID 34658283)
- SGI-1027 promotes the reaction [Cyclophosphamide results in increased cleavage of CASP3 protein] (PMID 34658283)
- SGI-1027 promotes the reaction [Cyclophosphamide results in decreased expression of DNMT1 protein] (PMID 34658283)
- SGI-1027 promotes the reaction [Cyclophosphamide results in decreased expression of DNMT3B protein] (PMID 34658283)
- SGI-1027 promotes the reaction [Cyclophosphamide results in decreased expression of HES1 protein] (PMID 34658283)
- SGI-1027 promotes the reaction [Cyclophosphamide results in decreased expression of JAG1 protein] (PMID 34658283)
- SGI-1027 promotes the reaction [Cyclophosphamide results in decreased expression of NOTCH1 protein] (PMID 34658283)
- Cyclophosphamide promotes the reaction [SGI-1027 results in increased expression of PAX5 protein] (PMID 34658283)
- SGI-1027 promotes the reaction [Cyclophosphamide results in decreased methylation of PAX5 gene] (PMID 34658283)
- SGI-1027 promotes the reaction [Cyclophosphamide results in increased expression of PAX5 protein] (PMID 34658283)

Effects on cell and tissue processes:
- Cyclophosphamide promotes the reaction [SGI-1027 results in increased apoptotic process], in Eye, Cell Line, Tumor (PMID 34658283)
- SGI-1027 promotes the reaction [Cyclophosphamide results in increased apoptotic process], in Eye, Cell Line, Tumor (PMID 34658283)
- SGI-1027 results in increased apoptotic process, in Eye, Cell Line, Tumor (PMID 34658283)
- Cyclophosphamide promotes the reaction [SGI-1027 results in decreased cell chemotaxis], in Eye, Cell Line, Tumor (PMID 34658283)
- SGI-1027 promotes the reaction [Cyclophosphamide results in decreased cell chemotaxis], in Eye, Cell Line, Tumor (PMID 34658283)
- SGI-1027 results in decreased cell chemotaxis, in Eye, Cell Line, Tumor (PMID 34658283)
- Cyclophosphamide promotes the reaction [SGI-1027 results in decreased cell migration], in Eye, Cell Line, Tumor (PMID 34658283)
- SGI-1027 promotes the reaction [Cyclophosphamide results in decreased cell migration], in Eye, Cell Line, Tumor (PMID 34658283)
- SGI-1027 results in decreased cell migration, in Eye, Cell Line, Tumor (PMID 34658283)
- SGI-1027 promotes the reaction [Cyclophosphamide results in decreased cellular metabolic process], in Eye, Cell Line, Tumor (PMID 34658283)
- SGI-1027 results in decreased cellular metabolic process, in Eye, Cell Line, Tumor (PMID 34658283)
